A lipid-related gene of Caenorhabditis elegans (LIPID MAPS Proteome Database).

GO function: hydrolase activity, acting on ester bonds (IEA)
GO process: lipid metabolic process (IEA)
Domains: Lipase, GDSL

Name of this entry: R07B7.9, Protein R07B7.9 (Caenorhabditis elegans).